MNXR180972: D-arabinose 1-dehydrogenase [NAD(P)]

Reaction: NADH (MNXM10) + H(+) (MNXM1) + D-arabinono-1,4-lactone (MNXM778) = beta-D-arabinofuranose (MNXM167279) + NAD(+) (MNXM8)
Mass and charge balanced.
Compounds:
- NADH (MNXM10; chebi:57945), C21H27N7O14P2, charge -2, SMILES NC(=O)C1=CN([C@@H]2O[C@H](COP(=O)([O-])OP(=O)([O-])OC[C@H]3O[C@@H](N4C=NC5=C4N=CN=C5N)[C@H](O)[C@@H]3O)[C@@H](O)[C@H]2O)C=CC1
- H(+) (MNXM1; mnx:PROTON), H, charge 1, SMILES [H+]
- D-arabinono-1,4-lactone (MNXM778; chebi:16292), C5H8O5, charge 0, SMILES O=C1O[C@H](CO)[C@@H](O)[C@@H]1O
- beta-D-arabinofuranose (MNXM167279; chebi:79055), C5H10O5, charge 0, SMILES OC[C@H]1O[C@@H](O)[C@@H](O)[C@@H]1O
- NAD(+) (MNXM8; chebi:57540), C21H26N7O14P2, charge -1, SMILES NC(=O)C1=CC=C[N+]([C@@H]2O[C@H](COP(=O)([O-])OP(=O)([O-])OC[C@H]3O[C@@H](N4C=NC5=C4N=CN=C5N)[C@H](O)[C@@H]3O)[C@@H](O)[C@H]2O)=C1
EC numbers: 1.1.1.117 (D-arabinose 1-dehydrogenase [NAD(P)(+)])

The same reaction in each source database:
- ModelSEED rxn35584 (D-arabinose 1-dehydrogenase [NAD(P)]; 1.1.1.117-RXN.c.metaexp.CPD-12043_NAD_NADH; D-arabinose 1-dehydrogenase [NAD(P)+]; D-arabinose:NAD(P)+ 1-oxidoreductase): NAD + beta-D-arabinofuranose = NADH + H+ + D-Arabinono-1,4-lactone
